MNXR155187: Transport of Leukotriene B5, Active Transport

Reaction: H(+) (MNXM1) [side 1] + ADP (MNXM40333) [side 1] + leukotriene B5 (MNXM59982) [side 2] + phosphate (MNXM9) [side 1] = ATP (MNXM3) [side 1] + leukotriene B5 (MNXM59982) [side 1] + H2O (WATER) [side 1]
Mass and charge balanced. Transport between compartments.
Compounds:
- H(+) (MNXM1; mnx:PROTON), H, charge 1, SMILES [H+]
- ADP (MNXM40333; chebi:456216), C10H12N5O10P2, charge -3, SMILES NC1=NC=NC2=C1N=CN2[C@@H]1O[C@H](COP(=O)([O-])OP(=O)([O-])[O-])[C@@H](O)[C@H]1O
- leukotriene B5 (MNXM59982; chebi:88493), C20H30O4, charge 0, SMILES CC/C=C\C/C=C\C[C@@H](O)/C=C/C=C/C=C\[C@@H](O)CCCC(=O)O
- phosphate (MNXM9; chebi:43474), HO4P, charge -2, SMILES [H]OP(=O)([O-])[O-]
- ATP (MNXM3; chebi:30616), C10H12N5O13P3, charge -4, SMILES NC1=NC=NC2=C1N=CN2[C@@H]1O[C@H](COP(=O)([O-])OP(=O)([O-])OP(=O)([O-])[O-])[C@@H](O)[C@H]1O
- H2O (WATER; mnx:WATER), H2O, charge 0, SMILES [H]O[H]

The same reaction in each source database:
- BiGG CE7083t (Transport of Leukotriene B5, Active Transport): ADP C10H12N5O10P2 [cytosol] + H+ [cytosol] + Phosphate [cytosol] + Leukotriene B5 [extracellular] = ATP C10H12N5O13P3 [cytosol] + H2O H2O [cytosol] + Leukotriene B5 [cytosol]
- VMH CE7083t: Water [cytosol] + ATP [cytosol] + leukotriene B5 [cytosol] => h [cytosol] + ADP [cytosol] + hydrogenphosphate [cytosol] + leukotriene B5 [extracellular]
